Organism: Pseudomonas fluorescens Pf-5
Source: RegPrecise 3
Regulator type: RNA regulatory element
Size: 2 genes in 2 operons
Method: comparative genomics reconstruction; positions are relative to the first gene's start codon

Regulated operons:
- COG2119. Element: GCTCCGTCCTAGGGG... at -210 (score 44.8). Genes: COG2119 (PFL_5123): Probable transmembrane protein.
- COG1971. Element: CGCGCCTCTTTGGGG... at -175 (score 53.7). Genes: COG1971 (PFL_2642): Integral membrane protein.

Regulon: yybP-ykoY regulon
Regulator family: RF00080
Regulog: yybP-ykoY - Pseudomonadaceae
